Relations of Homo sapiens THRIL in Comparative Toxicogenomics Database, through Pathway Commons

THRIL is affected by 17beta-estradiol [PMID 31614463]; Lactic Acid [PMID 30851411]; sodium arsenite [PMID 28595984, 34032870].